A lipid-related gene of Arabidopsis thaliana (LIPID MAPS Proteome Database).

GO function: phosphatidylcholine 1-acylhydrolase activity (IDA)
GO process: lipid metabolic process (IMP); seed coat development (IMP)
GO component: mitochondrion (IDA)
Domains: Alpha/Beta hydrolase fold; Fungal lipase-like domain

Name of this entry: AT1G30370, DAD1-like acylhydrolase (Arabidopsis thaliana).